A compound

Properties
Formula: Na
Exact mass: 22.9898
Mol weight: 22.99

Reactions
5-Methyl-5,6,7,8-tetrahydromethanopterin + Coenzyme M + 2 Sodium cation(side 1) <=> 5,6,7,8-Tetrahydromethanopterin + 2-(Methylthio)ethanesulfonate + 2 Sodium cation(side 2) (R04347, EC 7.2.1.4)
Oxaloacetate + 2 this compound <=> Pyruvate + CO2 + 2 this compound (R12212, EC 7.2.4.2)
5-Methyl-H4SPT + Coenzyme M + 2 Sodium cation(side 1) <=> Tetrahydrosarcinapterin + 2-(Methylthio)ethanesulfonate + 2 Sodium cation(side 2) (R12291, EC 7.2.1.4)

Pathways
ABC transporters (map02010)
Calcium signaling pathway (map04020)
cAMP signaling pathway (map04024)
Neuroactive ligand signaling (map04082)
Cardiac muscle contraction (map04260)
Adrenergic signaling in cardiomyocytes (map04261)
Apelin signaling pathway (map04371)
Circadian entrainment (map04713)
Long-term potentiation (map04720)
Retrograde endocannabinoid signaling (map04723)
Glutamatergic synapse (map04724)
Cholinergic synapse (map04725)
Serotonergic synapse (map04726)
Dopaminergic synapse (map04728)
Long-term depression (map04730)
Olfactory transduction (map04740)
Taste transduction (map04742)
Phototransduction (map04744)
Phototransduction - fly (map04745)
Inflammatory mediator regulation of TRP channels (map04750)
Insulin secretion (map04911)
Thyroid hormone synthesis (map04918)
Thyroid hormone signaling pathway (map04919)
Aldosterone synthesis and secretion (map04925)
Parathyroid hormone synthesis, secretion and action (map04928)
GnRH secretion (map04929)
Aldosterone-regulated sodium reabsorption (map04960)
Endocrine and other factor-regulated calcium reabsorption (map04961)
Proximal tubule bicarbonate reclamation (map04964)
Salivary secretion (map04970)
Gastric acid secretion (map04971)
Pancreatic secretion (map04972)
Carbohydrate digestion and absorption (map04973)
Protein digestion and absorption (map04974)
Bile secretion (map04976)
Vitamin digestion and absorption (map04977)
Mineral absorption (map04978)
Huntington disease (map05016)
Spinocerebellar ataxia (map05017)
Pathways of neurodegeneration - multiple diseases (map05022)
Amphetamine addiction (map05031)
Nicotine addiction (map05033)
Vibrio cholerae infection (map05110)
Hypertrophic cardiomyopathy (map05410)
Arrhythmogenic right ventricular cardiomyopathy (map05412)
Dilated cardiomyopathy (map05414)

Networks
Renin-angiotensin-aldosterone signaling (nt06316)
Hormone/cytokine signaling (nt06325)
Neuroactive ligand signaling (nt06544)

This compound is Sodium cation.
KEGG compound C01330
Also called: Na+; Sodium(1+); Sodium ion

Cross-references
CAS: 17341-25-2
PubChem: 4541
ChEBI: 26708 29101
PDB-CCD: NA[PDBj]
J-GLOBAL: J1.292K
